Text mining of the figure suggests these Homo sapiens genes: TMPRSS2, FURIN, ACE2, MYD88, TLR7, MMP9

Caption: The putative mechanisms of SARS-CoV-2 infection. SARS-CoV-2 has two surface proteins and single-strand RNA with nucleocapsid proteins. S1 protein binds to the host ACE2 by cleavage with TMPRSS2 and furin. After this attachment, the virus enters the host cell via fusion or endocytosis. In the endosome, cathepsins B and L activate the S2 protein of the virus for membrane fusion. The virus components are recognized by TLR7, leading to the release of proinflammation cytokines (IL-6, NFκB, VEGF, and MMP9) via the MyD88 pathway in immune cells such as macrophages, monocytes, and dendritic cells. Once the virus RNA is released in the host cytoplasm, the virus polypeptide chain with ribosome translation is processed in the replication/transcription complex by virus RNA polymerase. Replicated virus RNA and proteins are assembled and packed with the host membrane in the host cytoplasm. Virus is released from the cell by exocytosis or the host cell’s burst. ARB/ACE-I, angiotensin receptor blocker/ACE inhibitor; Cat L, cathepsin L; CatB, cathepsin B; IκB, inhibitory proteins of κB family; MMP9, matrix metallopeptidase 9; MyD88, myeloid differentiation primary response 88; NFκB, nuclear factor kappa-light-chain-enhancer of activated B cells; rhACE2, recombinant human ACE2 protein; TLR7, Toll-like receptor 7; TMPRSS2, transmembrane protease serine 2.
Paper: Inflammation Triggered by SARS-CoV-2 and ACE2 Augment Drives Multiple Organ Failure of Severe COVID-19: Molecular Mechanisms and Implications. Masae Iwasaki, et al. Inflammation. 2021;44(1):13-34. PMC7541099, F3
Pathway figure: Putative mechanisms of SARS-CoV-2 infection
